Candidate Homo sapiens genes, from OCR of the figure and alias matching: NLRP6, IL18, MUC5AC, NECTIN1, NR1I2, ATP6AP2, JAK1, JAK2, JAK3, TYK2

Caption: PRR regulation in carcinogenesis. The functional pleiotropy of PRRs in carcinogenesis is likely governed by cell type, the nature of the upstream activating ligand, the composition of multisubunit receptor complexes, downstream signaling pathways, disease stage, and tissue type. PRR-induced pro-inflammatory cytokines play dual roles in tumor immunity, including antitumor immunity to inhibit tumor growth and immune evasion to promote tumor growth. For example, NLRP6 regulates the secretion of IL-18 and antimicrobial peptides in enterocytes, as well as mucin production in goblet cells, which contributes to its ability to prevent the invasion of pathobionts that initiate colitis-associated colorectal cancer, thereby inhibiting tumor growth. The functional cytokine introduce by cGAS–STING pathway activates the production of anti-inflammatory cytokines, which contribute to an immunosuppressive TME. This figure is created by BioRender (https://app.biorender.com)
Paper: Pattern recognition receptors: function, regulation and therapeutic potential. Ruochan Chen, et al. Signal Transduct Target Ther. 2025;10(NA). PMC12246121, F13
Pathway figure: PRR regulation in carcinogenesis
